Curated chemical-gene interactions, Comparative Toxicogenomics Database
Organism: Felis catus

Interactions in context:
- the compound binds to and results in decreased activity of DRD1 protein (PMID 12887611)

Compound: Metoclopramide (MeSH D008787)
